Possible Homo sapiens genes, matched automatically to the figure's text: CFTR, MSD, AR, CLCA1

Caption: Schematic representation of Cl− channels in cardiac myocytes. Cl− channels and their corresponding molecular entities or candidates are indicated. ClC-3, a member of voltage-gated ClC Cl− channel family, encodes Cl− channels that are volume-regulated (ICl,vol) and can be activated by cell swelling (ICl,swell) induced by exposure to hypotonic extracellular solutions or possibly membrane stretch. ICl,b is a basally activated ClC-3 Cl− current. ClC-2, a member of voltage-gated ClC Cl− channel family, is responsible for a volume-regulated and hyperpolarization-activated inward rectifying Cl− current (ICl,ir). Membrane topology models (α-helices a-r) for ClC-3 and ClC-2 are modified from Dutzler et al. (). ICl,acid is a Cl− current regulated by extracellular pH and the molecular entity for ICl,acid is currently unknown. ICl,Ca is a Cl− current activated by increased intracellular Ca2+ concentration ([Ca2+]i); Molecular candidates for ICl,Ca include CLCA1, a member of a Ca2+-sensitive Cl− channel family (CLCA), bestrophin-2, a member of the Bestrophin gene family, and TMEM16, transmembrane protein 16. CFTR, cystic fibrosis transmembrane conductance regulator, encodes Cl− channels activated by stimulation of cAMP-protein kinase A (PKA) pathway (ICl,PKA), protein kinase C (PKC) (ICl,PKC), or extracellular ATP through purinergic receptors (ICl,ATP). CFTR is composed by two membrane spanning domains (MSD1 and MSD2), two nucleotide-binding domains (NBD1 and NBD2), and a regulatory subunit (R). P, phosphorylation sites for PKA and PKC; PP, serine-threonine protein phosphatases; Gi, heterodimeric inhibitory G protein; A1R, adenosine type 1 receptor; AC, adenylyl cyclase; H2R, histamine type II receptor; Gs, heterodimeric stimulatory G protein; β-AR, β-adrenergic receptor; P2R, purinergic type 2 receptor; proposed intracellular signaling pathway for purinergic activation of CFTR. VDAC, voltage-dependent anion channels (porin); mito, mitochondrion (). (Copyright Request: Duan D. J Physiol 587: 2163–2177, 2009.)
Paper: Phenomics of Cardiac Chloride Channels. Dayue Darrel Duan. Compr Physiol. ;3(2):667-692. PMC3966620, Figure 1
Pathway figure: Cl− channels in cardiac myocytes
